Curated chemical-gene interactions, Comparative Toxicogenomics Database
Organism: Rattus norvegicus

The compound results in decreased activity of protein:
- Kcnn2 (PMID 10696100)

Interactions in context:
- the compound inhibits the reaction [[Ionomycin results in increased activity of KCNN3 protein] which results in increased import of Thallium] (PMID 15634793)

Effects on cell and tissue processes:
- [the compound co-treated with TRAM 34] inhibits the reaction [9-phenanthrol affects membrane depolarization], in Mesenteric Arteries (PMID 25323322)
- Cromakalim inhibits the reaction [[the compound co-treated with TRAM 34] inhibits the reaction [9-phenanthrol affects membrane depolarization]], in Mesenteric Arteries (PMID 25323322)
- [the compound co-treated with Charybdotoxin] inhibits the reaction [3-(5-dimethylcarbamoylpent-1-enyl)-N-(2-hydroxy-1-methylethyl)benzamide inhibits the reaction [Methoxamine results in increased vasoconstriction]], in Mesenteric Arteries (PMID 17891160)
- NG-Nitroarginine Methyl Ester promotes the reaction [[the compound co-treated with Charybdotoxin] inhibits the reaction [3-(5-dimethylcarbamoylpent-1-enyl)-N-(2-hydroxy-1-methylethyl)benzamide inhibits the reaction [Methoxamine results in increased vasoconstriction]]], in Mesenteric Arteries (PMID 17891160)
- [Charybdotoxin co-treated with the compound] inhibits the reaction [4-(3-3,4-p-menthadien-(1,8)-yl)olivetol results in increased vasodilation], in Mesenteric Arteries (PMID 10570211)

Compound: Apamin (MeSH D001030)
